Ortholog: ADP-ribosyl cyclase 2
KEGG ortholog K18152
Symbol: BST1, CD157
EC: 3.2.2.6, 2.4.99.20

Reactions catalysed
- NAD+ + H2O <=> Nicotinamide + ADP-ribose (R00102)
- NADP+ + Nicotinate <=> Nicotinamide + Nicotinic acid adenine dinucleotide phosphate (R00119)
- NAD+ <=> Cyclic ADP-ribose + Nicotinamide + H+ (R10629)
- Cyclic ADP-ribose + H2O <=> ADP-ribose (R10630)
- NADP+ <=> 2'-Phospho-cyclic ADP-ribose + Nicotinamide + H+ (R10631)
- 2'-Phospho-cyclic ADP-ribose + Nicotinate + H+ <=> Nicotinic acid adenine dinucleotide phosphate (R10632)

Pathways
- Nicotinate and nicotinamide metabolism (map00760)
- Metabolic pathways (map01100)
- Salivary secretion (map04970)
- Pancreatic secretion (map04972)

Functional classification
- KEGG Orthology (KO) > Brite Hierarchies > Protein families: signaling and cellular processes > CD molecules
- KEGG Orthology (KO) > Brite Hierarchies > Protein families: signaling and cellular processes > Glycosylphosphatidylinositol (GPI)-anchored proteins
- Enzymes > 2. Transferases > 2.4  Glycosyltransferases > 2.4.99  Transferring other glycosyl groups > 2.4.99.20  2'-phospho-ADP-ribosyl cyclase/2'-phospho-cyclic-ADP-ribose transferase
- Enzymes > 3. Hydrolases > 3.2  Glycosylases > 3.2.2  Hydrolysing N-glycosyl compounds > 3.2.2.6  ADP-ribosyl cyclase/cyclic ADP-ribose hydrolase
- CD molecules > Proteins
- Glycosylphosphatidylinositol (GPI)-anchored proteins > Enzymes

Genes in model organisms
- Homo sapiens (human): BST1
- Mus musculus (house mouse): Bst1
- Rattus norvegicus (rat): Bst1

Cross-references
- GO: 0050135 0003953 0061809

References
- Kaisho T et al. BST-1, a surface molecule of bone marrow stromal cell lines that facilitates pre-B-cell growth. Proc Natl Acad Sci U S A 91:5325-9 (1994) PMID:8202488
- Quarona V et al. CD38 and CD157: a long journey from activation markers to multifunctional molecules. Cytometry B Clin Cytom 84:207-17 (2013) doi:10.1002/cyto.b.21092
- Ortolan E et al. CD157, the Janus of CD38 but with a unique personality. Cell Biochem Funct 20:309-22 (2002) doi:10.1002/cbf.978
